EC 2.7.1.40: pyruvate kinase (BRENDA) (part 17 of 17)
Reaction: ATP + pyruvate = ADP + phosphoenolpyruvate

Protein in Mycobacterium tuberculosis H37Rv: studied in [Chavadi 2009]; pyk (P9WKE5) [Gollapali 2018]
Natural substrates and products in Mycobacterium tuberculosis H37Rv: ADP + phosphoenolpyruvate -> ATP + pyruvate [Gollapali 2018]
Substrates and products in Mycobacterium tuberculosis H37Rv: ADP + phosphoenolpyruvate -> ATP + pyruvate [Chavadi 2009]

Protein in Enterococcus faecalis / Lactiplantibacillus plantarum / Streptococcus pyogenes: studied in [Veith 2013]
Natural substrates and products in Enterococcus faecalis / Lactiplantibacillus plantarum / Streptococcus pyogenes: ATP + pyruvate -> ADP + phosphoenolpyruvate [Veith 2013]
Activators (+) in Enterococcus faecalis / Lactiplantibacillus plantarum / Streptococcus pyogenes: fructose 1,6-bisphosphate [Veith 2013]
Names used in Enterococcus faecalis / Lactiplantibacillus plantarum / Streptococcus pyogenes: PYK [Veith 2013]

Protein in Anaerobium acetethylicum: A0A1D3TRL9 [Patil 2017]
Substrates and products in Anaerobium acetethylicum: enzyme is confirmed by total proteome analysis of glycerol-grown cells [Patil 2017]
Function in Anaerobium acetethylicum: metabolism (anaerobic fermentative metabolism of glycerol. Proteome analysis as well as enzyme assays performed in cell-free extracts demonstrate that glycerol is degraded via glyceraldehyde-3-phosphate, which is further metabolized through the lower part of glycolysis leading to formation of mainly ethanol and hydrogen) [Patil 2017]
Application in Anaerobium acetethylicum: biofuel production (proteome analysis as well as enzyme assays performed in cell-free extracts demonstrates that glycerol is degraded via glyceraldehyde-3-phosphate, which is further metabolized through the lower part of glycolysis leading to formation of mainly ethanol and hydrogen. Fermentation of glycerol to ethanol and hydrogen by this bacterium represents a remarkable option to add value to the biodiesel industries by utilization of surplus glycerol) [Patil 2017]

Protein in Aspergillus niger: studied in [De Graaff 1992, Meixner-Monori 1984]
Substrates and products in Aspergillus niger: ADP + phosphoenolpyruvate -> ATP + pyruvate [De Graaff 1992, Meixner-Monori 1984]
Source tissue in Aspergillus niger: mycelium [De Graaff 1992]

Protein in Bacillus licheniformis A-5: A-5 [Tuominen 1975]
Natural substrates and products in Bacillus licheniformis A-5: ADP + phosphoenolpyruvate -> ATP + pyruvate (allosteric enzyme) [Tuominen 1975]
Substrates and products in Bacillus licheniformis A-5: ADP + phosphoenolpyruvate -> ATP + pyruvate (positive cooperativity for phosphoenolpyruvate) [Tuominen 1975]

Protein in Lactococcus lactis C10: studied in [Crow 1982]
Substrates and products in Lactococcus lactis C10: ADP + phosphoenolpyruvate -> ATP + pyruvate (best nucleoside diphosphate substrate) [Crow 1982]; GDP + phosphoenolpyruvate -> GTP + pyruvate (less effective than ADP) [Crow 1982]

Protein in Gossypium hirsutum: studied in [Duggleby 1973]
Substrates and products in Gossypium hirsutum: ADP + phosphoenolpyruvate -> ATP + pyruvate [Duggleby 1973]
Source tissue in Gossypium hirsutum: seed [Duggleby 1973]

Protein in Yarrowia lipolytica: PYK1 (P30614) (dimorphic yeast) [Strick 1992]
Substrates and products in Yarrowia lipolytica: ADP + phosphoenolpyruvate -> ATP + pyruvate [Strick 1992]
Source tissue in Yarrowia lipolytica: cell culture [Strick 1992]

Protein in Halobacterium salinarum 9: studied in [De Médicis 1982]
Substrates and products in Halobacterium salinarum 9: ADP + phosphoenolpyruvate -> ATP + pyruvate (positive cooperativity for phosphoenolpyruvate) [De Médicis 1982]; allosteric enzyme: homotropic [De Médicis 1982]

Protein in Pseudomonas citronellolis: studied in [Chuang 1979]
Substrates and products in Pseudomonas citronellolis: ADP + phosphoenolpyruvate -> ATP + pyruvate [Chuang 1979]
Source tissue in Pseudomonas citronellolis: cell culture [Chuang 1979]

Protein in Veillonella parvula: studied in [Ng 1975]
Substrates and products in Veillonella parvula: ADP + phosphoenolpyruvate -> ATP + pyruvate [Ng 1975]
Source tissue in Veillonella parvula: cell culture [Ng 1975]

Protein in Propionibacterium freudenreichii subsp. shermanii: studied in [Smart. 1979]
Substrates and products in Propionibacterium freudenreichii subsp. shermanii: ADP + phosphoenolpyruvate -> ATP + pyruvate [Smart. 1979]
Source tissue in Propionibacterium freudenreichii subsp. shermanii: cell culture [Smart. 1979]

Protein in Saccharomyces cerevisiae JT20454: studied in [Portela 2006]
Substrates and products in Saccharomyces cerevisiae JT20454: ADP + phosphoenolpyruvate -> ATP + pyruvate [Portela 2006]; pyruvate kinase is a substrate of protein kinase A [Portela 2006]

Protein in Pyrobaculum aerophilum DSM 7523: pyk (Q8ZYE0) [Solomons 2013]
Natural substrates and products in Pyrobaculum aerophilum DSM 7523: ATP + pyruvate -> ADP + phosphoenolpyruvate (the enzyme catalyzes the final step of glycolysis) [Solomons 2013]
Substrates and products in Pyrobaculum aerophilum DSM 7523: ATP + pyruvate -> ADP + phosphoenolpyruvate [Solomons 2013]

Protein in Saccharolobus solfataricus DSM 1617: pyK (Q97ZD7) [Haferkamp 2011]
Substrates and products in Saccharolobus solfataricus DSM 1617: ADP + phosphoenolpyruvate <=> ATP + pyruvate [Haferkamp 2011]; ATP + pyruvate <=> ADP + phosphoenolpyruvate [Haferkamp 2011]

Protein in Solanum lycopersicum: studied in [Besford 1975]
Substrates and products in Solanum lycopersicum: ADP + phosphoenolpyruvate -> ATP + pyruvate [Besford 1975]

Protein in Trypanoplasma borreli K-100: studied in [Ernest 1994]
Substrates and products in Trypanoplasma borreli K-100: ADP + phosphoenolpyruvate -> ATP + pyruvate [Ernest 1994]

Protein in Rhodotorula toruloides CBS 14: studied in [Evans 1985]
Substrates and products in Rhodotorula toruloides CBS 14: ADP + phosphoenolpyruvate -> ATP + pyruvate [Evans 1985]

Protein in Neurospora crassa: studied in [Kapoor 1975, Kapoor 1980]
Substrates and products in Neurospora crassa: ADP + phosphoenolpyruvate -> ATP + pyruvate [Kapoor 1975, Kapoor 1980]

Protein in Penaeus paulensis: studied in [Lemos 2003]
Source tissue in Penaeus paulensis: postlarva (early life stage, enzyme reaches a pronounced peak in postlarva V-VI, followed by a further decrease in postlarva XII-XIV) [Lemos 2003]

Protein in Bacillus subtilis 168: studied in [Pan 2006, Pan 2010]
Substrates and products in Bacillus subtilis 168: ADP + phosphoenolpyruvate -> ATP + pyruvate [Pan 2006, Pan 2010]

Protein in Streptococcus equinus: genes encoding pyruvate kinase and phosphofructokinase are cotranscribed and their expression is regulated at the transcriptional level in response to the sugars supplied [Asanuma 2008]
Variants in Streptococcus equinus: overexpression of pyruvate kinase resulting in about fivefold increase in enzymic activity does not affect the growth rate or formate-to-lactate ratio significantly. Disruption of the gene encoding catabolite-control protein A results in a decrease in pyruvate kinase mRNA level [Asanuma 2008]

Protein in Escherichia coli JM101: studied in [Cunningham 2009]
Natural substrates and products in Escherichia coli JM101: ADP + phosphoenolpyruvate -> ATP + pyruvate [Cunningham 2009]

Protein in Staphylococcus aureus MRSA252: pyk (Q6GG09) (a methicillin-resistant strain, gene pyk) [Zoraghi 2010]
Natural substrates and products in Staphylococcus aureus MRSA252: ATP + pyruvate -> ADP + phosphoenolpyruvate [Zoraghi 2010]

Protein in Brassica juncea Pusa Bold: studied in [Mandal 2011]
Natural substrates and products in Brassica juncea Pusa Bold: ATP + pyruvate <=> ADP + phosphoenolpyruvate [Mandal 2011]

Protein in Escherichia coli K-12 W3110: isozymes PykA and PykF encoded by genes pykA and pykF [Meza 2012]
Natural substrates and products in Escherichia coli K-12 W3110: ATP + pyruvate -> ADP + phosphoenolpyruvate [Meza 2012]

Protein in Yersinia enterocolitica WA-314: isozymes PykA and PykF encoded by genes pykA and pykF [Hofmann 2013]
Natural substrates and products in Yersinia enterocolitica WA-314: ATP + pyruvate -> ADP + phosphoenolpyruvate [Hofmann 2013]

Protein in Saccharomyces cerevisiae CEN.PK2-1C: studied in [Kim 2016]
Natural substrates and products in Saccharomyces cerevisiae CEN.PK2-1C: ATP + pyruvate -> ADP + phosphoenolpyruvate [Kim 2016]

Protein in Corynebacterium glutamicum ATCC 13032 / Corynebacterium glutamicum BCRC 11384 / Corynebacterium glutamicum DSM 20300 / Corynebacterium glutamicum JCM 1318 / Corynebacterium glutamicum LMG 3730 / Corynebacterium glutamicum NCIMB 10025: pyk (Q46078), Cgl2910 (Q8NLN1) [Chai 2016]
Natural substrates and products in Corynebacterium glutamicum ATCC 13032 / Corynebacterium glutamicum BCRC 11384 / Corynebacterium glutamicum DSM 20300 / Corynebacterium glutamicum JCM 1318 / Corynebacterium glutamicum LMG 3730 / Corynebacterium glutamicum NCIMB 10025: ADP + phosphoenolpyruvate -> ATP + pyruvate [Chai 2016]

Protein in Staphylococcus aureus ATCC 29213: MRSA [Labriere 2017]
Natural substrates and products in Staphylococcus aureus ATCC 29213: ADP + phosphoenolpyruvate -> ATP + pyruvate [Labriere 2017]

Protein in Mycobacterium tuberculosis ATCC 25618: pyk (P9WKE5) [Gollapali 2018]
Natural substrates and products in Mycobacterium tuberculosis ATCC 25618: ADP + phosphoenolpyruvate -> ATP + pyruvate [Gollapali 2018]

Protein in Staphylococcus aureus ATCC 43300: MRSA [El-Sayed 2016]
Natural substrates and products in Staphylococcus aureus ATCC 43300: ADP + phosphoenolpyruvate => ATP + pyruvate [El-Sayed 2016]

Protein in Trypanosoma congolense IL3000: TCIL3000_10_12020 (G0UYF4) [Pinto Torres 2020]
Natural substrates and products in Trypanosoma congolense IL3000: ADP + phosphoenolpyruvate -> ATP + pyruvate [Pinto Torres 2020]

Protein in Vibrio cholerae serotype O1 ATCC 39315 / Vibrio cholerae serotype O1 El Tor Inaba N16961: VC_2008 (Q9KQJ0), VC_0485 (Q9KUN0) [Guerrero-Mendiola 2017]
Natural substrates and products in Vibrio cholerae serotype O1 ATCC 39315 / Vibrio cholerae serotype O1 El Tor Inaba N16961: ADP + phosphoenolpyruvate -> ATP + pyruvate [Guerrero-Mendiola 2017]

Protein in Leishmania sp.: studied in [Fothergill-Gillmore 2000]

Protein in Archaeoglobus fulgidus 7324: studied in [Johnsen 2003, Labes 2001]

Protein in Eimeria tenella PaPt36: PYK (O44006) [Labbe 2006]

Protein in Moniliella megachiliensis SN-G42: and strain 124A [Sawada 2009]

Protein in no activity in Clostridium thermocellum: studied in [Deng 2013]

References:
[De Graaff 1992] De Graaff, L.; Van den Broeck, H.; Visser, J. Isolation and characterization of the Aspergillus niger pyruvate kinase gene (1992), Curr. Genet., 22, 21-27.
[Tuominen 1975] Tuominen, F.W.; Bernlohr, R.W. Pyruvate kinase of Bacillus licheniformis (1975), Methods Enzymol., 42C, 157-166.
[Crow 1982] Crow, V.L.; Pritchard, G.G. Pyruvate kinase from Streptococcus lactis (1982), Methods Enzymol., 90, 165-170.
[Besford 1975] Besford, R.T.; Maw, G.A. Properties of pyruvate kinase extracted from Lycopersicon esculentum (1975), Phytochemistry, 14, 677-682.
[Duggleby 1973] Duggleby, R.G.; Dennis, D.T. The characterization and regulatory properties of pyruvate kinase from cotton seeds (1973), Arch. Biochem. Biophys., 155, 270-277.
[Ernest 1994] Ernest, I.; Opperdoes, F.R.; Michels, P.A.M. Cloning and sequence analysis of the gene encoding pyruvate kinase in Trypanoplasma borelli (1994), Biochem. Biophys. Res. Commun., 201, 727-732.
[Strick 1992] Strick, C.A.; James, L.C.; O'Donnell, M.M.; Gollaher, M.G.; Franke, A.E. The isolation and characterization of the pyruvate kinase-encoding gene from the yeast Yarrowia lipolytica [published erratum appears in Gene 1994 Mar 11;140(1):141] (1992), Gene, 118, 65-72.
[De Médicis 1982] De Médicis, E.; Laliberté, J.F.; Vass-Marengo, J. Purification and properties of pyruvate kinase from Halobacterium cutirubrum (1982), Biochim. Biophys. Acta, 708, 57-67.
[Evans 1985] Evans, C.T.; Ratledge, C. Partial purification and properties of pyruvate kinase and its regulatory role during lipid accumulation by the oleaginous yeast Rhodosporidium toruloides CBS 14 (1985), Can. J. Microbiol., 31, 479-484.
[Kapoor 1975] Kapoor, M. Subunit structure and some properties of pyruvate kinase of Neurospora (1975), Can. J. Biochem., 53, 109-119.
[Meixner-Monori 1984] Meixner-Monori, B.; Kubicek, C.P.; Rohr, H. Pyruvate kinase from Aspergillus niger: a regulatory enzyme in glycolysis? (1984), Can. J. Microbiol., 30, 16-22.
[Kapoor 1980] Kapoor, M.; O'Brien, M.D. Studies of the structure--function relationships of Neurospora crassa pyruvate kinase: interaction with blue dextran--sepharose and Cibacron blue 3G-A (1980), Can. J. Microbiol., 26, 613-621.
[Chuang 1979] Chuang, D.T.; Utter, M.F. Structural and regulatory properties of pyruvate kinase from Pseudomonas citronellolis (1979), J. Biol. Chem., 254, 8434-8441.
[Ng 1975] Ng, S.K.C.; Hamilton, I.R. Purification and regulatory properties of pyruvate kinase from Veillonella parvula (1975), J. Bacteriol., 122, 1274-1282.
[Smart. 1979] Smart., J.B.; Pritchard, G.G. Regulation of pyruvate kinase from Propionibacterium shermanii (1979), Arch. Microbiol., 122, 281-288.
[Fothergill-Gillmore 2000] Fothergill-Gillmore, L.A.; Rigden, D.J.; Michels, P.A.; Phillips, S.E. Leishmania pyruvate kinase: the crystal structure reveals the structural basis of its unique regulatory properties (2000), Biochem. Soc. Trans., 28, 186-190.
[Lemos 2003] Lemos, D.; Salomon, M.; Gomes, V.; Phan, V.N.; Buchholz, F. Citrate synthase and pyruvate kinase activities during early life stages of the shrimp Farfantepenaeus paulensis (Crustacea, Decapoda, Penaeidae): effects of development and temperature (2003), Comp. Biochem. Physiol. B, 135, 707-719.
[Johnsen 2003] Johnsen, U.; Hansen, T.; Schoenheit, P. Comparative analysis of pyruvate kinases from the hyperthermophilic archaea Archaeoglobus fulgidus, Aeropyrum pernix, and Pyrobaculum aerophilum and the hyperthermophilic bacterium Thermotoga maritima. Unusual regulatory properties in hyperthermophilic archaea (2003), J. Biol. Chem., 278, 25417-25427.
[Portela 2006] Portela, P.; Moreno, S.; Rossi, S. Characterization of yeast pyruvate kinase 1 as a protein kinase A substrate, and specificity of the phosphorylation site sequence in the whole protein (2006), Biochem. J., 396, 117-126.
[Pan 2006] Pan, Z.; Zhu, T.; Domagalski, N.; Khan, S.; Koepsel, R.R.; Domach, M.M.; Ataai, M.M. Regulating expression of pyruvate kinase in Bacillus subtilis for control of growth rate and formation of acidic byproducts (2006), Biotechnol. Prog., 22, 1451-1455.
[Labbe 2006] Labbe, M.; Peroval, M.; Bourdieu, C.; Girard-Misguich, F.; Pery, P. Eimeria tenella enolase and pyruvate kinase: a likely role in glycolysis and in others functions (2006), Int. J. Parasitol., 36, 1443-1452.
[Asanuma 2008] Asanuma, N.; Kanada, K.; Hino, T. Molecular properties and transcriptional control of the phosphofructokinase and pyruvate kinase genes in a ruminal bacterium, Streptococcus bovis (2008), Anaerobe, 14, 237-241.
[Sawada 2009] Sawada, K.; Taki, A.; Yamakawa, T.; Seki, M. Key role for transketolase activity in erythritol production by Trichosporonoides megachiliensis SN-G42 (2009), J. Biosci. Bioeng., 108, 385-390.
[Pan 2010] Pan, Z.; Cunningham, D.S.; Zhu, T.; Ye, K.; Koepsel, R.R.; Domach, M.M.; Ataai, M.M. Enhanced recombinant protein production in pyruvate kinase mutant of Bacillus subtilis (2010), Appl. Microbiol. Biotechnol., 85, 1769-1778.
[Cunningham 2009] Cunningham, D.S.; Liu, Z.; Domagalski, N.; Koepsel, R.R.; Ataai, M.M.; Domach, M.M. Pyruvate kinase-deficient Escherichia coli exhibits increased plasmid copy number and cyclic AMP levels (2009), J. Bacteriol., 191, 3041-3049.
[Chavadi 2009] Chavadi, S.; Wooff, E.; Coldham, N.G.; Sritharan, M.; Hewinson, R.G.; Gordon, S.V.; Wheeler, P.R. Global effects of inactivation of the pyruvate kinase gene in the Mycobacterium tuberculosis complex (2009), J. Bacteriol., 191, 7545-7553.
[Labes 2001] Labes, A.; Schoenheit, P. Sugar utilization in the hyperthermophilic, sulfate-reducing archaeon Archaeoglobus fulgidus strain 7324: starch degradation to acetate and CO2 via a modified Embden-Meyerhof pathway and acetyl-CoA synthetase (ADP-forming) (2001), Arch. Microbiol., 176, 329-338.
[Zoraghi 2010] Zoraghi, R.; See, R.H.; Gong, H.; Lian, T.; Swayze, R.; Finlay, B.B.; Brunham, R.C.; McMaster, W.R.; Reiner, N.E. Functional analysis, overexpression, and kinetic characterization of pyruvate kinase from methicillin-resistant Staphylococcus aureus (2010), Biochemistry, 49, 7733-7747.
[Mandal 2011] Mandal, S.; Bose, P.; Dawar, S.; Rajarani, A.; Santha, I. Kinetic and expression profiling of cytosolic pyruvate kinase enzyme during seed development of Indian mustard (Brassica juncea) (2011), J. Plant Biochem. Biotechnol., 20, 102-109.
[Deng 2013] Deng, Y.; Olson, D.G.; Zhou, J.; Herring, C.D.; Joe Shaw, A.; Lynd, L.R. Redirecting carbon flux through exogenous pyruvate kinase to achieve high ethanol yields in Clostridium thermocellum (2013), Metab. Eng., 15, 151-158.
[Meza 2012] Meza, E.; Becker, J.; Bolivar, F.; Gosset, G.; Wittmann, C. Consequences of phosphoenolpyruvate:sugar phosphotranferase system and pyruvate kinase isozymes inactivation in central carbon metabolism flux distribution in Escherichia coli (2012), Microb. Cell Fact., 11, 127.
[Hofmann 2013] Hofmann, J.; Heider, C.; Li, W.; Krausze, J.; Roessle, M.; Wilharm, G. Recombinant production of Yersinia enterocolitica pyruvate kinase isoenzymes PykA and PykF (2013), Protein Expr. Purif., 88, 243-247.
[Solomons 2013] Solomons, J.T.; Johnsen, U.; Schönheit, P.; Davies, C. 3-Phosphoglycerate is an allosteric activator of pyruvate kinase from the hyperthermophilic archaeon Pyrobaculum aerophilum (2013), Biochemistry, 52, 5865-5875.
[Haferkamp 2011] Haferkamp, P. Biochemical studies of enzymes involved in glycolysis of the thermoacidophilic crenarchaeon Sulfolobus solfataricus (2011), PH. D. Thesis Universität Duisburg-Essen, 2011, 0000.
[Veith 2013] Veith, N.; Feldman-Salit, A.; Cojocaru, V.; Henrich, S.; Kummer, U.; Wade, R.C. Organism-adapted specificity of the allosteric regulation of pyruvate kinase in lactic acid bacteria (2013), PLoS Comput. Biol., 9, e1003159.
[Kim 2016] Kim, S.; Bae, S.J.; Hahn, J.S. Redirection of pyruvate flux toward desired metabolic pathways through substrate channeling between pyruvate kinase and pyruvate-converting enzymes in Saccharomyces cerevisiae (2016), Sci. Rep., 6, 24145.
[Patil 2017] Patil, Y.; Junghare, M.; Müller, N. Fermentation of glycerol by Anaerobium acetethylicum and its potential use in biofuel production (2017), Microb. Biotechnol., 10, 203-217 .
[Chai 2016] Chai, X.; Shang, X.; Zhang, Y.; Liu, S.; Liang, Y.; Zhang, Y.; Wen, T. A novel pyruvate kinase and its application in lactic acid production under oxygen deprivation in Corynebacterium glutamicum (2016), BMC Biotechnol., 16, 79 .
[Labriere 2017] Labriere, C.; Gong, H.; Finlay, B.B.; Reiner, N.E.; Young, R.N. Further investigation of inhibitors of MRSA pyruvate kinase towards the conception of novel antimicrobial agents (2017), Eur. J. Med. Chem., 125, 1-13 .
[Gollapali 2018] Gollapali, P.; Chavdi, M.; Sudharshan, S.; Hanumanthappa, M. Expression, purification, and characterization of pyruvate kinase from Mycobacterium tuberculosis a key allosteric regulatory enzyme (2018), Int. J. Mycobacteriol., 7, 368-374 .
[El-Sayed 2016] El-Sayed, M.; Zoraghi, R.; Reiner, N.; Suzen, S.; Ohlsen, K.; Lalk, M.; Altanlar, N.; Hilgeroth, A. Novel inhibitors of the methicillin-resistant Staphylococcus aureus (MRSA)-pyruvate kinase (2016), J. Enzyme Inhib. Med. Chem., 31, 1666-1671 .
[Pinto Torres 2020] Pinto Torres, J.E.; Yuan, M.; Goossens, J.; Versees, W.; Caljon, G.; Michels, P.A.; Walkinshaw, M.D.; Magez, S.; Sterckx, Y.G. Structural and kinetic characterization of Trypanosoma congolense pyruvate kinase (2020), Mol. Biochem. Parasitol., 236, 111263 .
[Guerrero-Mendiola 2017] Guerrero-Mendiola, C.; Garcia-Trejo, J.J.; Encalada, R.; Saavedra, E.; Ramirez-Silva, L. The contribution of two isozymes to the pyruvate kinase activity of Vibrio cholerae one K+-dependent constitutively active and another K+-independent with essential allosteric activation (2017), PLoS ONE, 12, e0178673 .